Type: chemical
Organism: Homo sapiens

Targets:
1. [this chemical] down-regulates MAP2K5 by chemical inhibition. Other

Regulator: BIX-02188
Identifier: CID:66524294